Reaction: 5 diphosphate + all-trans-octaprenyl diphosphate + 3 H(+) = farnesyl diphosphate + 5 isopentenyl diphosphate
Mass and charge balanced.
Compounds:
- diphosphate (MNXM11; chebi:33019), HO7P2, charge -3, SMILES [H]OP(=O)([O-])OP(=O)([O-])[O-]
- all-trans-octaprenyl diphosphate (MNXM1372305; chebi:57711), C40H65O7P2, charge -3, SMILES CC(C)=CCC/C(C)=C/CC/C(C)=C/CC/C(C)=C/CC/C(C)=C/CC/C(C)=C/CC/C(C)=C/CC/C(C)=C/COP(=O)([O-])OP(=O)([O-])[O-]
- H(+) (MNXM1; mnx:PROTON), H, charge 1, SMILES [H+]
- farnesyl diphosphate (MNXM1363834; chebi:50277), C15H28O7P2, charge 0, SMILES CC(C)=CCCC(C)=CCCC(C)=CCOP(=O)(O)OP(=O)(O)O
- isopentenyl diphosphate (MNXM83; chebi:128769), C5H9O7P2, charge -3, SMILES C=C(C)CCOP(=O)([O-])OP(=O)([O-])[O-]

The same reaction in each source database:
- SABIO-RK: 5 Isopentenyl diphosphate + trans,trans-Farnesyl diphosphate = 5 Diphosphate + all-trans-Octaprenyl diphosphate

Names: all-trans-octaprenyl-diphosphate synthase
EC numbers: 2.5.1.90 (all-trans-octaprenyl-diphosphate synthase)
Source identifiers: SABIO-RK 15823
MetaNetX MNXR198497
